Reaction: Retinoate + Receptor <-> Receptor-ligand complex (SABIO-RK)

Oncorhynchus mykiss: enzyme. Source: Development of a retinoic acid receptor-binding assay with rainbow trout tissue: characterization of retinoic acid binding, receptor tissue distribution, and developmental changes (PMID 11589627).
  - Receptor + Retinoate => Receptor-ligand complex; tissue gill
  - Receptor + Retinoate => Receptor-ligand complex; tissue liver
  - Retinoate + Receptor => Receptor-ligand complex; tissue gill; inhibited by Retinoate
  - Receptor + Retinoate => Receptor-ligand complex; tissue gill; inhibited by 9-cis-Retinoic acid
  - Retinoate + Receptor => Receptor-ligand complex; tissue gill; inhibited by Arotinoid acid
  - Retinoate + Receptor => Receptor-ligand complex; tissue gill; inhibited by AGN 193836
  - Receptor + Retinoate => Receptor-ligand complex; tissue liver; inhibited by Retinoate
  - Receptor + Retinoate => Receptor-ligand complex; tissue liver; inhibited by 9-cis-Retinoic acid
  - Receptor + Retinoate => Receptor-ligand complex; tissue eyed embryo
  - Receptor + Retinoate => Receptor-ligand complex; tissue posthatch fry
  - Retinoate + Receptor => Receptor-ligand complex; tissue swim-up fry